Organism: Saccharomyces cerevisiae S288C
EC: 1.2.4.2
Location: Mitochondrion matrix. Mitochondrion matrix, mitochondrion nucleoid
General function: Involved in oxoglutarate dehydrogenase (succinyl-transferring) activity
Specific function: The 2-oxoglutarate dehydrogenase complex catalyzes the overall conversion of 2-oxoglutarate to succinyl-CoA and CO(2). It contains multiple copies of three enzymatic components:2- oxoglutarate dehydrogenase (E1), dihydrolipoamide succinyltransferase (E2) and lipoamide dehydrogenase (E3)

Pathways:
TCA Cycle (PW002377); Tryptophan metabolism (PW002442); Citrate cycle (TCA cycle) (ec00020); Lysine degradation (ec00310); Tryptophan metabolism (ec00380)

Reactions:
Oxoglutaric acid + NAD + Coenzyme A => Succinyl-CoA + NADH + hydron + Carbon dioxide

Metabolites:
Coenzyme A; NAD; NADH; Oxoglutaric acid; Succinyl-CoA; lipoamide; S(8)-succinyldihydrolipoamide; hydron; Carbon dioxide

Gene Ontology:
Function: catalytic activity; oxoglutarate dehydrogenase (succinyl-transferring) activity; binding; oxidoreductase activity; vitamin binding; thiamin pyrophosphate binding; oxidoreductase activity, acting on the aldehyde or oxo group of donors; oxidoreductase activity, acting on the aldehyde or oxo group of donors, disulfide as acceptor
Process: metabolic process; small molecule metabolic process; alcohol metabolic process; monosaccharide metabolic process; hexose metabolic process; glucose metabolic process; glucose catabolic process; glycolysis

References:
PMID 2503710, PMID 9169870, PMID 8299151, PMID 11926067, PMID 14562095, PMID 14562106, PMID 14576278, PMID 18407956

Protein: 2-oxoglutarate dehydrogenase, mitochondrial (KGD1, YIL125W, UniProt P20967); also called 2-oxoglutarate dehydrogenase complex component E1, OGDC-E1, Alpha-ketoglutarate dehydrogenase